SRSF12 (Homo sapiens): relations recorded in Comparative Toxicogenomics Database
Pathway Commons computed the links between genes from records about chemicals. Many just mean that two genes share a chemical or a treatment in the cited papers.

SRSF12 has its expression controlled by NOG [PMID 27188386].
SRSF12 has its state changed by OGA.
SRSF12 is affected by 4,4'-sulfonyldiphenol [PMID 30616060]; FR900359 [PMID 37730182]; Licochalcone B [PMID 33647349]; S-(1,2-dichlorovinyl)-L-cysteine [PMID 35811015]; aflatoxin B1 [PMID 30157460]; all-trans-retinoic acid [PMID 33167477]; benzo[a]pyrene [PMID 27901495]; bisphenol A [PMID 31601247]; cisplatin [PMID 27392435]; copper(II) sulfate [PMID 19549813]; cyclosporin A [PMID 25562108]; dorsomorphin [PMID 27188386]; enzyme inhibitor [PMID 23301498]; fulvestrant [PMID 31601247]; lipopolysaccharide [PMID 35811015]; phenylmercury acetate [PMID 26272509, 27188386]; ribonucleotide; sodium arsenite [PMID 22714537]; sunitinib [PMID 31533062]; valproic acid [PMID 20546886, 23179753, 25979313, 26272509, 27188386, 28001369].